Type: peptide

Targets:
UT receptor [UTS2R] (agonist, full agonist; pIC50 8.6; human; PMID 14550283)
UT receptor [UTS2R] (agonist, full agonist; pKd 9.6; human; PMID 17628210, 18710417)

Ligand: urotensin II-related peptide